SEC16B (SEC16 homolog B (S. cerevisiae))
Signalling relations curated in SPIKE. Organism: Homo sapiens.

- Interacts with: SEC13 (Y2H) [PMID 16189514, 17145710]